Relations of Homo sapiens MAK in Comparative Toxicogenomics Database, through Pathway Commons
This database curates links between chemicals and genes. Its gene-to-gene pairs are inferred by rule, often only because both genes are linked to the same chemical, so the cited papers may not show a direct effect.

MAK has its expression controlled by NOG [PMID 27188386].
MAK has its state changed by AKR1C3 [PMID 16951154, 19010312]; CGB3 [PMID 8263139, 16951154]; CGB5 [PMID 8263139, 16951154]; CGB8 [PMID 8263139, 16951154]; FSHB [PMID 8263139, 16951154]; LHB [PMID 8263139, 16951154]; PRL [PMID 2943108, 16951154].
MAK is affected by (-)-demecolcine [PMID 23649840]; 17beta-hydroxy-17-methylestra-4,9,11-trien-3-one [PMID 21440447]; 17beta-hydroxy-5alpha-androstan-3-one [PMID 16951154, 29581250]; 2-palmitoylglycerol [PMID 37199045]; Arsenic Trioxide [PMID 21461292]; Lactic Acid [PMID 30851411]; N(alpha)-methyl-L-tryptophan [PMID 31054353]; S-(1,2-dichlorovinyl)-L-cysteine [PMID 35811015]; aristolochic acid A [PMID 33212167]; benzo[a]pyrene [PMID 27901495]; cisplatin [PMID 27392435]; dapsone [PMID 21440447]; dorsomorphin [PMID 27188386]; entinostat [PMID 26272509, 27188386]; ethyl methanesulfonate [PMID 23649840]; formaldehyde [PMID 23649840]; lipopolysaccharide [PMID 35811015]; methotrexate [PMID 24449571]; methyl methanesulfonate [PMID 23649840]; methylmercury chloride [PMID 28001369]; panobinostat [PMID 26272509, 27188386]; paracetamol [PMID 22230336]; phenylmercury acetate [PMID 26272509, 27188386]; trichostatin A [PMID 24935251, 26272509, 27188386, 28542535]; urethane [PMID 28818685].
MAK is affected by valproic acid [PMID 15901671, 23179753, 24383497, 26272509, 27188386]; vorinostat [PMID 27188386].
MAK is in a complex with AR [PMID 16951154]; KLK3.